MNXR158342: HMR 0395

Reaction: H(+) [side 1] + ADP [side 1] + Bergstromic acid [side 2] + phosphate [side 1] = ATP [side 1] + Bergstromic acid [side 1] + H2O [side 1]
Mass and charge balanced. Transport between compartments.
Compounds:
- H(+) (MNXM1; mnx:PROTON), H, charge 1, SMILES [H+]
- ADP (MNXM40333; chebi:456216), C10H12N5O10P2, charge -3, SMILES NC1=NC=NC2=C1N=CN2[C@@H]1O[C@H](COP(=O)([O-])OP(=O)([O-])[O-])[C@@H](O)[C@H]1O
- Bergstromic acid (MNXM744526; chebi:197303), C24H40O2, charge 0, SMILES CC/C=C\C/C=C\C/C=C\C/C=C\CCCCCCCCCCC(=O)O
- phosphate (MNXM9; chebi:43474), HO4P, charge -2, SMILES [H]OP(=O)([O-])[O-]
- ATP (MNXM3; chebi:30616), C10H12N5O13P3, charge -4, SMILES NC1=NC=NC2=C1N=CN2[C@@H]1O[C@H](COP(=O)([O-])OP(=O)([O-])OP(=O)([O-])[O-])[C@@H](O)[C@H]1O
- H2O (WATER; mnx:WATER), H2O, charge 0, SMILES [H]O[H]

The same reaction in each source database:
- BiGG HMR_0395 (HMR 0395): ADP C10H12N5O10P2 [cytosol] + H+ [cytosol] + Phosphate [cytosol] + 12Z,15Z,18Z,21Z-Tetracosatetraenoic Acid [extracellular] = ATP C10H12N5O13P3 [cytosol] + H2O H2O [cytosol] + 12Z,15Z,18Z,21Z-Tetracosatetraenoic Acid [cytosol]
